Pathway figure: Lipid flux related to hepatic TG accumulation in MASLD and changes in lipid flux through the liver following weight reduction by dietary intervention in obese subjects with low and high liver fat
Paper: Hepatic Insulin Resistance and Steatosis in Metabolic Dysfunction-Associated Steatotic Liver Disease: New Insights into Mechanisms and Clinical Implications. Xuan Trong Truong, et al. Diabetes Metab J. 2025 Sep;49(5). PMC12436041, F3
Candidate Homo sapiens genes, from OCR of the figure and alias matching: TG, CD36, FAT1, DNASE2, HLF, EPAS1, LITAF

Caption: Lipid flux related to hepatic TG accumulation in MASLD and changes in lipid flux through the liver following weight reduction by dietary intervention in obese subjects with low and high liver fat. (A) FA sources contributing to hepatic and VLDLTG: Donnelly et al. [67]. reported that in patients with MASLD, hepatic TG originates primarily from FFAs, followed by DNL and dietary fat. DNL was elevated even in the fasting state and showed no diurnal variation. The figure highlights the significant roles of peripheral lipolysis and hepatic DNL in MASLD pathogenesis and underscores the need to consider all four pathways—FFAs, DNL, dietary spillover, and chylomicron remnants—in understanding hepatic fat accumulation. Three major boxed pathways indicate the metabolic routes from FFAs to intrahepatic TG and VLDL-TG. (B) Summary of changes in the contribution of the three major lipid fluxes to hepatic VLDL-TG palmitate following dietary intervention in a study conducted by Lambert et al. [60]. In the study, overweight adults with H-LF (hepatic TG ≥ 5.6%) or L-LF (hepatic TG < 5.6%) received dietary counseling for six months. For additional information, please refer to the literature [60,67]
